L-beta-Leucine (cpd01634) in ModelSEED biochemistry

formula C6H13NO2, charge 0, mass 131.0; SMILES CC(C)[C@H]([NH3+])CC(=O)[O-]; InChIKey GLUJNGJDHCTUJY-RXMQYKEDSA-N

Synonyms: (3R)-3-Amino-4-methylpentanoic acid; (3R)-3-Amino-4-methylvaleric acid; (3R)-3-azaniumyl-4-methylpentanoate; (3R)-beta-2-Amino-4-methylvaleric acid; (3R)-beta-2-amino-4-methylvaleric acid; (3R)-beta-Leucine; (3R)-beta-leucine; 3-amino-4-methylpentanoate

KEGG C02486; MetaCyc CPD-2041; ChEBI 57428

Formed in:
- L-Leucine <=> L-beta-Leucine (rxn00807, EC 5.4.3.7)
- H2O + beta-homovaline-beta-homoalanine-beta-homoleucine <=> L-beta-Leucine + beta-homoalanine-beta-homoleucine (rxn22777, EC 3.4.11.25)
Consumed in:
- H2O + NAD + L-beta-Leucine <=> NADH + NH3 + H+ + beta-Ketoisocaproate (rxn02783, EC 1.4.1.9)
- 2-Oxoglutarate + L-beta-Leucine <=> L-Glutamate + beta-Ketoisocaproate (rxn24380)